CellML model, repository ModelEngineering/ExplorerSB: becker_2010c

Publication: PMID 20488988

Component x_7
  values: x_7 = 76 picomolar
  d(x_7)/dtime = k_t * B_maxSAv - k_t * x_7 - k_onSAv * x_7 * x_8 + k_offSAv * x_9
Component x_8
  values: x_8 = 999.293 picomolar
  d(x_8)/dtime = (-k_onSAv) * x_7 * x_8 + k_offSAv * x_9 + k_exSAv * x_10
Component x_9
  values: x_9 = 0 picomolar
  d(x_9)/dtime = k_onSAv * x_7 * x_8 - k_offSAv * x_9 - k_t * x_9
Component x_10
  values: x_10 = 0 picomolar
  d(x_10)/dtime = k_t * x_9 - k_exSAv * x_10 - k_di * x_10 - k_de * x_10
Component x_11
  values: x_11 = 0 picomolar
  d(x_11)/dtime = k_di * x_10
Component x_12
  values: x_12 = 0 picomolar
  d(x_12)/dtime = k_de * x_10
Component model_parameters
  values: k_t = 0.03294 per minute, k_onSAv = 2.294e-06 per picomolar per minute, k_offSAv = 0.006799 per minute, k_exSAv = 0.011 per minute, k_di = 0.003179 per minute, k_de = 0.0164 per minute, B_maxSAv = 129 picomolar